Pathway figure: Anti‐inflammatory mechanisms and research progress of colchicine in atherosclerotic therapy
Paper: Anti‐inflammatory mechanisms and research progress of colchicine in atherosclerotic therapy. Yuyu Li, et al. J Cell Mol Med. 2021 Sep;25(17):8087-8094. PMC8419170, F1
Possible Homo sapiens genes, matched automatically to the figure's text: RELA, SYT1, GORASP1, WNK1, NECTIN1, NR1I2, ATP6AP2, CD40, ARHGEF7, ASCC1, H3P40, NLRP3, STS, PYCARD, CTSA, CTSB, CTSC, CTSD, CTSE, CTSF, CTSG, CTSH, CTSK, CTSL, CTSO, CTSS, CTSV, CTSW, CTSZ, IL13, IL18, ATP8A2

Caption: Inflammasome assembly and activation mechanism. OxLDL can activate the NF‐κB signal transduction pathway through PRR, which not only increases the expression of NLRP3, pro‐Caspase and ASC, but also upregulates the pro‐IL‐1β and pro‐IL‐18 levels. Extracellular ATP can combine with P2X2R to activate P2X2R, increase K+ efflux and decrease intracellular K+ concentration, which provides a basis for the assembly and activation of NLRP3 inflammasomes. At the same time, OxLDL can be swallowed by macrophages through membrane receptors and can be converted into cholesterol crystals in the lysosome. The CCs (formed intracellularly or derived extracellularly) can cause the lysosome to rupture, resulting in Cathepsin B being released into the cytoplasm and inflammasome activation. Microtubules can transport ASC so that it can combine with NLRP3 and assemble NLRP3 inflammasomes into complexes. After the inflammasome is activated, pro‐Caspase can be converted into Caspase by shearing, and the activated Caspase can cleave pro‐IL‐1β and pro‐IL‐18 into IL‐1β and IL‐18, and secrete them outside the cell, causing an outbreak of inflammation. However, colchicine can inhibit the activation of NLRP3 inflammasomes and reduce the release of IL‐1β through a variety of ways to inhibit inflammation, mainly in three ways as follows: ① restriction of P2X7 receptor and reduction of K+ outflow; ② damping of microtubule synthesis, and inhibition of the assembly of NLRP3 inflammasome and NLRP3 inflammasome complex; ③ inhibition of NLRP3 inflammasome activation and IL‐1 β release
